Data on one enzyme class from the literature (BRENDA) (part 2 of 3)
Reaction: + 2 reduced ferredoxin [iron-sulfur] cluster + 2 H+ + = + 2 oxidized ferredoxin [iron-sulfur] cluster +

Petrusma, M.; Dijkhuizen, L.; van Der Geize, R. Structural features in the KshA terminal oxygenase protein that determine substrate preference of 3-ketosteroid 9alpha-hydroxylase enzymes (2012), J. Bacteriol., 194, 115-121.
Organisms: Rhodococcus rhodochrous, Rhodococcus rhodochrous DSM 43269
Substrates and products: 5beta-androstane-3,17-dione + 2 reduced ferredoxin [iron-sulfur] cluster + 2 H+ + O2 -> 9alpha-hydroxy-5beta-androstane-3,17-dione + 2 oxidized ferredoxin [iron-sulfur] cluster + H2O (the wild type homologue KshA5 shows 99% activity compared to 4-androstene-3,17-dione) [Rhodococcus rhodochrous]; the KshA1 homologue has a narrow substrate range with a high preference for 23,24-bisnorcholesta-4-ene-22-oic acid and 23,24-bisnorcholesta-1,4-diene-22-oic acid and preference to a lesser extent for 1,4-androstadiene-3,17-dione and 4-pregnene-3,20-dione (progesterone) [Rhodococcus rhodochrous, Rhodococcus rhodochrous DSM 43269]; the KshA5 homologue has a broad substrate range with no apparent preference for any of the tested steroids [Rhodococcus rhodochrous, Rhodococcus rhodochrous DSM 43269]; the wild type homologue KshA1 shows no activity with 5alpha-androstane-17beta-ol-3-one (stanolon), 5-cholestene-3beta-ol (cholesterol), 3alpha-hydroxy-5alpha-pregnane-20-one, 11beta-hydrocortisone, 3beta-hydroxy-5alpha-androstane-17-one, and 9alpha-hydroxy-4-androstene-3,17-dione [Rhodococcus rhodochrous, Rhodococcus rhodochrous DSM 43269]; the wild type homologue KshA5 shows no activity with 5-cholestene-3beta-ol, 3alpha-hydroxy-5beta-pregnane-20-one, 3beta-hydroxy-5alpha-androstane-17-one, and 9alpha-hydroxy-4-androstene-3,17-dione [Rhodococcus rhodochrous, Rhodococcus rhodochrous DSM 43269]; substrate specificities of KshA variants, overview. No activity by all enzymes with 3alpha-hydroxy-5alpha-pregnane-20-one, 9alpha-hydroxy-4-androstene-3,17-dione, 5-cholestene-3beta-ol, and 3beta-hydroxy-5alpha-androstane-17-one [Rhodococcus rhodochrous, Rhodococcus rhodochrous DSM 43269]
Cofactors: a Rieske nonheme monooxygenase [Rhodococcus rhodochrous]; [2Fe-2S]-center [Rhodococcus rhodochrous]
Metals and ions: Fe2+ (the enzyme contains a nonheme Fe2+) [Rhodococcus rhodochrous]
KM: kinetic analysis of the activity of KshA mutants with 4-23,24-bisnorcholesta-4-ene-22-oic acid [Rhodococcus rhodochrous]; 0.01 mM for 23,24-bisnorcholesta-4-ene-22-oic acid (Km less than 0.01 mM, isoform KshA1, in 50mMTris-HCl buffer (pH 7.0), temperature not specified in the publication) [Rhodococcus rhodochrous]; 0.01 mM for 23,24-bisnorcholesta-4-ene-22-oic acid (Km less than 0.01 mM, isoform KshA5, in 50 mM Tris-HCl buffer (pH 7.0), temperature not specified in the publication) [Rhodococcus rhodochrous]
Function: determination of the enzyme's substrate preference, three-dimensional structure modeling of KshA1, overview. The variable loop within the beta-sheet plays a role in the substrate preference of KshA enzymes [Rhodococcus rhodochrous]; determination of the enzyme's substrate preference, three-dimensional structure modeling of KshA5, overview. The variable loop within the beta-sheet plays a role in the substrate preference of KshA enzymes [Rhodococcus rhodochrous]
Variants: D230E/S232T/F238Y (site-directed mutagenesis, the mutant shows altered substrate specificity compared to the wild-type enzyme) [Rhodococcus rhodochrous]; D230E/S232T/F238Y (the mutant of isoform KshA1 shows no 3-ketosteroid 9alpha-hydroxylase activity) [Rhodococcus rhodochrous]; D242W (site-directed mutagenesis, the mutant shows altered substrate specificity compared to the wild-type enzyme) [Rhodococcus rhodochrous]; D242W (the mutant of isoform KshA1 exhibits 3-ketosteroid 9alpha-hydroxylase activity) [Rhodococcus rhodochrous]; E236D/T238S/Y244F (site-directed mutagenesis, the mutant shows altered substrate specificity compared to the wild-type enzyme) [Rhodococcus rhodochrous]; E236D/T238S/Y244F (the mutant of isoform KshA5 shows no 3-ketosteroid 9alpha-hydroxylase activity) [Rhodococcus rhodochrous]; mutant KshA1A5beta is isoform KshA1 with beta sheet of KshA5 and the mutations kshA1 E198 to V255 exchanged for kshA5 E204 to I261, and exhibits 3-ketosteroid 9alpha-hydroxylase activity. Mutant KshA1A5alpha is isoform KshA1 with alpha helix of KshA5 and mutations kshA1 I257 to I306 exchanged for kshA5 I263 to V312, and shows not enzymatic activity. Mutant KshA1A5loop is isoform KshA1 with loop region of KshA5 and mutation kshA1 209-QAREDTRPHANGQPKMIGS-227 exchanged for kshA5 215-TGREDVISGTNYDDPNAEL-233, and exhibits 3-ketosteroid 9alpha-hydroxylase activity [Rhodococcus rhodochrous]; mutant KshA5A1beta is isoform KshA5 with beta sheet of KshA1 and mutation kshA5 E204 to I261 exchanged for kshA1 E198 to V255, and exhibits 3-ketosteroid 9alpha-hydroxylase activity. Mutant KshA5A1alpha is isoform KshA5 with alpha helix of KshA1 and mutation kshA5 I263 to V312 exchanged for kshA1 I257 to I306, and shows initial 3-ketosteroid 9alpha-hydroxylase activity. Mutant KshA5A1loop is isoform KshA5 with loop region of KshA1 and mutation kshA5 215-TGREDVISGTNYDDPNAEL-233 exchanged for kshA1 209-QAREDTRPHANGQPKMIGS-227, and exhibits 3-ketosteroid 9alpha-hydroxylase activity [Rhodococcus rhodochrous]; construction of chimeric KshA enzyme mutants with exchanged helix-grip fold beta-sheets that retain KSH activity. kshA1 E198 to V255 is exchanged for kshA5 E204 to I261. kshA1 I257 to I306 is exchanged for kshA5 I263 to V312, kshA5 E204 to I261 is exchanged for kshA1 E198 to V255, kshA5 I263 to V312 is exchanged for kshA1 I257 to I306, kshA1 209-QAREDTRPHANGQPKMIGS-227is exchanged for kshA5 215-TGREDVISGTNYDDPNAEL-233, and kshA5 215-TGREDVISGTNYDDPNAEL-233 is exchanged for kshA1 209-QAREDTRPHANGQPKMIGS-227 [Rhodococcus rhodochrous]; Q209T/A210G (site-directed mutagenesis, the mutant shows altered substrate specificity compared to the wild-type enzyme) [Rhodococcus rhodochrous]; Q209T/A210G (the mutant of isoform KshA1 exhibits 3-ketosteroid 9alpha-hydroxylase activity) [Rhodococcus rhodochrous]; T207V/T209S/Y211F/H213R/S214G/T215Q/G216A (site-directed mutagenesis, the mutant shows altered substrate specificity compared to the wild-type enzyme) [Rhodococcus rhodochrous]; T207V/T209S/Y211F/H213R/S214G/T215Q/G216A (the mutant of isoform KshA5 exhibits 3-ketosteroid 9alpha-hydroxylase activity) [Rhodococcus rhodochrous]; V201T/S203T/F205Y/R207H/G208S/Q209T/A210G (site-directed mutagenesis, the mutant shows altered substrate specificity compared to the wild-type enzyme) [Rhodococcus rhodochrous]; V201T/S203T/F205Y/R207H/G208S/Q209T/A210G (the mutant of isoform KshA1 exhibits 3-ketosteroid 9alpha-hydroxylase activity) [Rhodococcus rhodochrous]; W248D (site-directed mutagenesis, the mutant shows altered substrate specificity compared to the wild-type enzyme) [Rhodococcus rhodochrous]; W248D (the mutant of isoform KshA5 exhibits 3-ketosteroid 9alpha-hydroxylase activity) [Rhodococcus rhodochrous]
pH optimum: 7 (assay at) [Rhodococcus rhodochrous]
Cloning: expressed in Escherichia coli C41(DE3) cells [Rhodococcus rhodochrous]; expression of chimeric kshA mutant genes, KshA1A5beta and KshA5A1beta, in Escherichia coli, coexpression of the His-tagged KshA mutants with His-tagged KshB, molar ratio of KshA5A1/KshB is 1:8, low expression level of soluble KshA5A1alpha enzyme [Rhodococcus rhodochrous]
Purification: copurification of recombinant His-tagged KshA mutants with His-tagged KshB [Rhodococcus rhodochrous]

Capyk, J.; DAngelo, I.; Strynadka, N.; Eltis, L. Characterization of 3-ketosteroid 9alpha-hydroxylase, a Rieske oxygenase in the cholesterol degradation pathway of Mycobacterium tuberculosis (2009), J. Biol. Chem., 284, 9937-9946.
Organisms: Mycobacterium tuberculosis, Mycobacterium tuberculosis H37Rv
Substrates and products: 4-androstene-3,17-dione + O2 + NADH + H+ -> 9alpha-hydroxy-4-androstene-3,17-dione + H2O + NAD+ [Mycobacterium tuberculosis, Mycobacterium tuberculosis H37Rv]
Cofactors: [2Fe-2S]-center (8.2 mol of iron and 2.4 mol of sulfur per mol of KshA protomer) [Mycobacterium tuberculosis]
KM: 0.024 mM for 4-androstene-3,17-dione (in 0.1 M potassium phosphate, pH 7.0, at 25°C) [Mycobacterium tuberculosis]; 0.11 mM for 1,4-androstadiene-3,17-dione (in 0.1 M potassium phosphate, pH 7.0, at 25°C) [Mycobacterium tuberculosis]; 1.2 mM for O2 (in the presence of 1,4-androstadiene-3,17-dione, Km above 1.2 mM, in 0.1 M potassium phosphate, pH 7.0, at 25°C) [Mycobacterium tuberculosis]
kcat: 0.07 s-1 for 4-androstene-3,17-dione (in 0.1 M potassium phosphate, pH 7.0, at 25°C) [Mycobacterium tuberculosis]; 0.8 s-1 for 1,4-androstadiene-3,17-dione (in 0.1 M potassium phosphate, pH 7.0, at 25°C) [Mycobacterium tuberculosis]; 7 s-1 for O2 (in the presence of 1,4-androstadiene-3,17-dione, kcat above 7 1/sec, in 0.1 M potassium phosphate, pH 7.0, at 25°C) [Mycobacterium tuberculosis]
kcat/KM: 2.45 mM-1 s-1 for O2 (in the presence of 1,4-androstadiene-3,17-dione, in 0.1 M potassium phosphate, pH 7.0, at 25°C) [Mycobacterium tuberculosis]; 3 mM-1 s-1 for 4-androstene-3,17-dione (in 0.1 M potassium phosphate, pH 7.0, at 25°C) [Mycobacterium tuberculosis]; 7.6 mM-1 s-1 for 1,4-androstadiene-3,17-dione (in 0.1 M potassium phosphate, pH 7.0, at 25°C) [Mycobacterium tuberculosis]
Crystal structure: component KshA, sitting drop vapor diffusion method, using 1.1 M sodium malonate, 0.1 M HEPES, pH 7.0, and 0.5% (v/v) Jeffamine M600 [Mycobacterium tuberculosis]
Cloning: expressed in Escherichia coli BL21(DE3) cells [Mycobacterium tuberculosis]
Purification: Ni2+-NTA agarose column chromatography and Source15Q column chromatography [Mycobacterium tuberculosis]

Capyk, J.; Casabon, I.; Gruninger, R.; Strynadka, N.; Eltis, L. Activity of 3-ketosteroid 9alpha-hydroxylase (KshAB) indicates cholesterol side chain and ring degradation occur simultaneously in Mycobacterium tuberculosis (2011), J. Biol. Chem., 286, 40717-40724.
Organisms: Mycobacterium tuberculosis, Mycobacterium tuberculosis H37Rv
Natural substrates and products: 3-oxo-23,24-bisnorcholest-4-en-22-oyl-CoA + 2 reduced ferredoxin [iron-sulfur] cluster + 2 H+ + O2 -> 9alpha-hydroxy-3-oxo-23,24-bisnorcholest-4-en-22-oyl-CoA + 2 oxidized ferredoxin [iron-sulfur] cluster + H2O [Mycobacterium tuberculosis]; 3-oxo-23,24-bisnorcholesta-1,4-dien-22-oyl-CoA + 2 reduced ferredoxin [iron-sulfur] cluster + 2 H+ + O2 -> 9alpha-hydroxy-3-oxo-23,24-bisnorcholesta-1,4-dien-22-oyl-CoA + 2 oxidized ferredoxin [iron-sulfur] cluster + H2O [Mycobacterium tuberculosis]
Substrates and products: 3-oxo-23,24-bisnorcholest-4-en-22-oic acid + 2 reduced ferredoxin [iron-sulfur] cluster + 2 H+ + O2 -> 9alpha-hydroxy-3-oxo-23,24-bisnorcholest-4-en-22-oic acid + 2 oxidized ferredoxin [iron-sulfur] cluster + H2O [Mycobacterium tuberculosis, Mycobacterium tuberculosis H37Rv]; 3-oxo-23,24-bisnorcholest-4-en-22-oyl-CoA + 2 reduced ferredoxin [iron-sulfur] cluster + 2 H+ + O2 -> 9alpha-hydroxy-3-oxo-23,24-bisnorcholest-4-en-22-oyl-CoA + 2 oxidized ferredoxin [iron-sulfur] cluster + H2O [Mycobacterium tuberculosis H37Rv]; 3-oxo-23,24-bisnorcholesta-1,4-dien-22-oate + 2 reduced ferredoxin [iron-sulfur] cluster + 2 H+ + O2 -> 9alpha-hydroxy-3-oxo-23,24-bisnorcholesta-1,4-dien-22-oate + 2 oxidized ferredoxin [iron-sulfur] cluster + H2O [Mycobacterium tuberculosis, Mycobacterium tuberculosis H37Rv]; 3-oxo-23,24-bisnorcholesta-1,4-dien-22-oate-CoA + reduced ferredoxin [iron-sulfur] cluster + H+ + O2 <=> ? [Mycobacterium tuberculosis]; 3-oxo-23,24-bisnorcholesta-1,4-dien-22-oyl-CoA + 2 reduced ferredoxin [iron-sulfur] cluster + 2 H+ + O2 -> 9alpha-hydroxy-3-oxo-23,24-bisnorcholesta-1,4-dien-22-oyl-CoA + 2 oxidized ferredoxin [iron-sulfur] cluster + H2O [Mycobacterium tuberculosis H37Rv]; 4-androstene-3,17-dione + 2 reduced ferredoxin [iron-sulfur] cluster + 2 H+ + O2 -> 9alpha-hydroxy-4-androstene-3,17-dione + 2 oxidized ferredoxin [iron-sulfur] cluster + H2O [Mycobacterium tuberculosis]; 4-androstene-3,17-dione + O2 + NADH + H+ -> ? + H2O + NAD+ [Mycobacterium tuberculosis]; androsta-1,4-diene-3,17-dione + 2 reduced ferredoxin [iron-sulfur] cluster + 2 H+ + O2 -> 9alpha-hydroxyandrosta-1,4-diene-3,17-dione + 2 oxidized ferredoxin [iron-sulfur] cluster + H2O [Mycobacterium tuberculosis]; substrate specificity, overview. KshAB also transforms CoA thioester steroids [Mycobacterium tuberculosis, Mycobacterium tuberculosis H37Rv]
Cofactors: Fe-S center (Rieske-type Fe-S cluster, Rieske monooxygenase) [Mycobacterium tuberculosis]
KM: steady-state kinetic parameters for KshAB, overview [Mycobacterium tuberculosis]; 0.003 mM for 3-oxo-23,24-bisnorchol-4-en-22-oic acid (in 0.1 M potassium phosphate, pH 7.0, at 22°C) [Mycobacterium tuberculosis]; 0.003 mM for 3-oxo-23,24-bisnorcholesta-4-ene-22-oate (pH 7.0, 22°C, KshAB) [Mycobacterium tuberculosis]; 0.0068 mM for 3-oxo-23,24-bisnorchol-4-en-22-oic acid-CoA (in 0.1 M potassium phosphate, pH 7.0, at 22°C) [Mycobacterium tuberculosis]; 0.0068 mM for 3-oxo-23,24-bisnorcholesta-4-ene-22-oyl-CoA (pH 7.0, 22°C, KshAB) [Mycobacterium tuberculosis]; 0.017 mM for 3-oxo-23,24-bisnorchola-1,4-dien-22-oic acid-CoA (in 0.1 M potassium phosphate, pH 7.0, at 22°C) [Mycobacterium tuberculosis]; 0.017 mM for 3-oxo-23,24-bisnorcholesta-1,4-dien-22-oate-CoA (pH 7.0, 22°C, KshAB) [Mycobacterium tuberculosis]; 0.024 mM for 4-androstene-3,17-dione (in 0.1 M potassium phosphate, pH 7.0, at 22°C) [Mycobacterium tuberculosis]; 0.024 mM for 4-androstene-3,17-dione (pH 7.0, 22°C, KshAB) [Mycobacterium tuberculosis]; 0.07 mM for 3-oxo-23,24-bisnorchola-1,4-dien-22-oic acid (in 0.1 M potassium phosphate, pH 7.0, at 22°C) [Mycobacterium tuberculosis]; 0.07 mM for 3-oxo-23,24-bisnorcholesta-1,4-dien-22-oate (pH 7.0, 22°C, KshAB) [Mycobacterium tuberculosis]; 0.09 mM for O2 (apparent Km value, in the presence of 3-oxo-23,24-bisnorchola-1,4-dien-22-oic acid-CoA, in 0.1 M potassium phosphate, pH 7.0, at 22°C) [Mycobacterium tuberculosis]; 0.1-1 mM for androsta-1,4-diene-3,17-dione (pH 7.0, 22°C, KshAB) [Mycobacterium tuberculosis]; 0.11 mM for androsta-1,4-diene-3,17-dione (in 0.1 M potassium phosphate, pH 7.0, at 22°C) [Mycobacterium tuberculosis]
kcat: 0.07 s-1 for 4-androstene-3,17-dione (in 0.1 M potassium phosphate, pH 7.0, at 22°C) [Mycobacterium tuberculosis]; 0.07 s-1 for 4-androstene-3,17-dione (pH 7.0, 22°C, KshAB) [Mycobacterium tuberculosis]; 0.08 s-1 for 3-oxo-23,24-bisnorchol-4-en-22-oic acid (in 0.1 M potassium phosphate, pH 7.0, at 22°C) [Mycobacterium tuberculosis]; 0.08 s-1 for 3-oxo-23,24-bisnorcholesta-4-ene-22-oate (pH 7.0, 22°C, KshAB) [Mycobacterium tuberculosis]; 0.25 s-1 for 3-oxo-23,24-bisnorchola-1,4-dien-22-oic acid (in 0.1 M potassium phosphate, pH 7.0, at 22°C) [Mycobacterium tuberculosis]; 0.25 s-1 for 3-oxo-23,24-bisnorcholesta-1,4-dien-22-oate (pH 7.0, 22°C, KshAB) [Mycobacterium tuberculosis]; 0.61 s-1 for 3-oxo-23,24-bisnorchol-4-en-22-oic acid-CoA (in 0.1 M potassium phosphate, pH 7.0, at 22°C) [Mycobacterium tuberculosis]; 0.61 s-1 for 3-oxo-23,24-bisnorcholesta-4-ene-22-oyl-CoA (pH 7.0, 22°C, KshAB) [Mycobacterium tuberculosis]; 0.8 s-1 for androsta-1,4-diene-3,17-dione (in 0.1 M potassium phosphate, pH 7.0, at 22°C) [Mycobacterium tuberculosis]; 0.8 s-1 for androsta-1,4-diene-3,17-dione (pH 7.0, 22°C, KshAB) [Mycobacterium tuberculosis]; 2.5 s-1 for O2 (apparent Km value, in the presence of 3-oxo-23,24-bisnorchola-1,4-dien-22-oic acid-CoA, in 0.1 M potassium phosphate, pH 7.0, at 22°C) [Mycobacterium tuberculosis]; 2.7 s-1 for 3-oxo-23,24-bisnorchola-1,4-dien-22-oic acid-CoA (in 0.1 M potassium phosphate, pH 7.0, at 22°C) [Mycobacterium tuberculosis]; 2.7 s-1 for 3-oxo-23,24-bisnorcholesta-1,4-dien-22-oate-CoA (pH 7.0, 22°C, KshAB) [Mycobacterium tuberculosis]
kcat/KM: 2.917 mM-1 s-1 for 4-androstene-3,17-dione (pH 7.0, 22°C, KshAB) [Mycobacterium tuberculosis]; 3 mM-1 s-1 for 4-androstene-3,17-dione (in 0.1 M potassium phosphate, pH 7.0, at 22°C) [Mycobacterium tuberculosis]; 3.5 mM-1 s-1 for 3-oxo-23,24-bisnorchola-1,4-dien-22-oic acid (in 0.1 M potassium phosphate, pH 7.0, at 22°C) [Mycobacterium tuberculosis]; 3.57 mM-1 s-1 for 3-oxo-23,24-bisnorcholesta-1,4-dien-22-oate (pH 7.0, 22°C, KshAB) [Mycobacterium tuberculosis]; 7.27 mM-1 s-1 for androsta-1,4-diene-3,17-dione (pH 7.0, 22°C, KshAB) [Mycobacterium tuberculosis]; 7.6 mM-1 s-1 for androsta-1,4-diene-3,17-dione (in 0.1 M potassium phosphate, pH 7.0, at 22°C) [Mycobacterium tuberculosis]; 26.67 mM-1 s-1 for 3-oxo-23,24-bisnorcholesta-4-ene-22-oate (pH 7.0, 22°C, KshAB) [Mycobacterium tuberculosis]; 29 mM-1 s-1 for O2 (apparent Km value, in the presence of 3-oxo-23,24-bisnorchola-1,4-dien-22-oic acid-CoA, in 0.1 M potassium phosphate, pH 7.0, at 22°C) [Mycobacterium tuberculosis]; 30 mM-1 s-1 for 3-oxo-23,24-bisnorchol-4-en-22-oic acid (in 0.1 M potassium phosphate, pH 7.0, at 22°C) [Mycobacterium tuberculosis]; 89.71 mM-1 s-1 for 3-oxo-23,24-bisnorcholesta-4-ene-22-oyl-CoA (pH 7.0, 22°C, KshAB) [Mycobacterium tuberculosis]; 90 mM-1 s-1 for 3-oxo-23,24-bisnorchol-4-en-22-oic acid-CoA (in 0.1 M potassium phosphate, pH 7.0, at 22°C) [Mycobacterium tuberculosis]; 158.8 mM-1 s-1 for 3-oxo-23,24-bisnorcholesta-1,4-dien-22-oate-CoA (pH 7.0, 22°C, KshAB) [Mycobacterium tuberculosis]; 160 mM-1 s-1 for 3-oxo-23,24-bisnorchola-1,4-dien-22-oic acid-CoA (in 0.1 M potassium phosphate, pH 7.0, at 22°C) [Mycobacterium tuberculosis]
Function: enzyme substrate binding pocket analysis using molecular modeling, overview. Modeling of substrates into KshA crystal structure using KshA structure PDB 2ZYL [Mycobacterium tuberculosis]; physiological function (the enzyme plays a role of cholesterol catabolism, overview) [Mycobacterium tuberculosis]
Subunits: the enzyme comprises a Rieske oxygenase, encoded by kshA, and a reductase, encoded by kshB [Mycobacterium tuberculosis]
pH optimum: 7 (assay at) [Mycobacterium tuberculosis]
Temperature optimum: 22 °C (assay at) [Mycobacterium tuberculosis]

Van Der Geize, R.; Hessels, G.; Van Gerwen, R.; Van Der Meijden, P.; Dijkhuizen, L. Molecular and functional characterization of kshA and kshB, encoding two components of 3-ketosteroid 9alpha-hydroxylase, a class IA monooxygenase, in Rhodococcus erythropolis strain SQ1 (2002), Mol. Microbiol., 45, 1007-1018.
Organisms: Rhodococcus erythropolis, Rhodococcus erythropolis SQ1
Substrates and products: 4-androstene-3,17-dione + O2 + NADH + H+ -> 9alpha-hydroxy-4-androstene-3,17-dione + H2O + NAD+ [Rhodococcus erythropolis, Rhodococcus erythropolis SQ1]; androsta-1,4-diene-3,17-dione + 2 reduced ferredoxin [iron-sulfur] cluster + 2 H+ + O2 -> 9alpha-hydroxyandrosta-1,4-diene-3,17-dione + 2 oxidized ferredoxin [iron-sulfur] cluster + H2O [Rhodococcus erythropolis, Rhodococcus erythropolis SQ1]
Cofactors: [2Fe-2S]-center [Rhodococcus erythropolis]
Metals and ions: Fe2+ (contains non-heme iron) [Rhodococcus erythropolis]
Variants: unmarked in frame gene deletion mutant of parent strain Rhodococcus erythropolis strain SQ1, designated strain RG2 (kshA mutant), is unable to grow on steroid substrates androsta-1,4-diene-3,17-dione and 4-androstene-3,17-dione, whereas growth on 9alpha-hydroxy-4-androstene-3,17-dione is not affected [Rhodococcus erythropolis]; unmarked in frame gene deletion mutant of parent strain Rhodococcus erythropolis strain SQ1, designated strain RG4 (kshB mutant), is unable to grow on steroid substrates androsta-1,4-diene-3,17-dione and 4-androstene-3,17-dione, whereas growth on 9alpha-hydroxy-4-androstene-3,17-dione is not affected. Strain RG4 is also impaired in sterol degradation [Rhodococcus erythropolis]

Yao, K.; Xu, L.Q.; Wang, F.Q.; Wei, D.Z. Characterization and engineering of 3-ketosteroid-Delta1-dehydrogenase and 3-ketosteroid-9alpha-hydroxylase in Mycobacterium neoaurum ATCC 25795 to produce 9alpha-hydroxy-4-androstene-3,17-dione through the catabolism of sterols (2014), Metab. Eng., 24, 181-191 .
Organisms: Mycolicibacterium neoaurum, Mycolicibacterium neoaurum ATCC 25795, Mycolicibacterium neoaurum NwIB-01
Natural substrates and products: androsta-1,4-diene-3,17-dione + 2 reduced ferredoxin [iron-sulfur] cluster + 2 H+ + O2 -> 9alpha-hydroxyandrosta-1,4-diene-3,17-dione + 2 oxidized ferredoxin [iron-sulfur] cluster + H2O [Mycolicibacterium neoaurum, Mycolicibacterium neoaurum NwIB-01, Mycolicibacterium neoaurum ATCC 25795]
Cofactors: [2Fe-2S]-center (a Rieske 2Fe-2S enzyme) [Mycolicibacterium neoaurum]
Metals and ions: Fe2+ (a Rieske 2Fe-2S enzyme) [Mycolicibacterium neoaurum]
Expression: recombinant coexpression of the enzyme KshA from Mycobacterium neoaurum strain NwIB-01 and the three homologues of ketosteroid-DELTA1-dehydrogenase (KstD) from Mycobacterium neoaurum ATCC257953 in Escherichia coli strain BL21(DE3),to install a steroid production system with a broad substrate specificity. Enzyme KshA converts the KstD reaction side product 4-androstene-3,17-dione into 9alpha-hydroxyandrosta-1,4-diene-3,17-dione [Mycolicibacterium neoaurum]
Variants: recombinant coexpression of the enzyme KshA from Mycobacterium neoaurum strain NwIB-01 and the three homologues of ketosteroid-DELTA1-dehydrogenase (KstD) from Mycobacterium neoaurum ATCC257953 in Escherichia coli strain BL21(DE3) [Mycolicibacterium neoaurum]
pH optimum: 7 (assay at) [Mycolicibacterium neoaurum]
Temperature optimum: 30 °C (assay at) [Mycolicibacterium neoaurum]
Cloning: expressed in Escherichia coli BL21(DE3) cells [Mycolicibacterium neoaurum]

Petrusma, M.; van der Geize, R.; Dijkhuizen, L. 3-Ketosteroid 9alpha-hydroxylase enzymes Rieske non-heme monooxygenases essential for bacterial steroid degradation (2014), Antonie van Leeuwenhoek, 106, 157-172 .
Organisms: Mycobacterium tuberculosis, Mycobacterium tuberculosis H37Rv, Mycolicibacterium smegmatis, Mycolicibacterium smegmatis mc2 155, Rhodococcus erythropolis, Rhodococcus erythropolis SQ1, Rhodococcus rhodochrous, Rhodococcus rhodochrous DSM 43269, Rhodococcus jostii
Reaction and mechanism: androsta-1,4-diene-3,17-dione + 2 reduced ferredoxin [iron-sulfur] cluster + 2 H+ + O2 = 9alpha-hydroxyandrosta-1,4-diene-3,17-dione + 2 oxidized ferredoxin [iron-sulfur] cluster + H2O (KSH enzymes employ an electron transport chain that starts with the oxidation of NADH. The electrons are transferred to the flavin cofactor (FAD) of the ferredoxin reductase component KshB and then transported to the plant type iron-sulfur cluster of KshB. The Rieske iron-sulfur cluster of the KshA oxygenase component subsequently accepts the electrons from KshB. The electrons end up at the nonheme iron situated in the active site of KshA. The mononuclear iron is the site where O2 is bound and activated and the substrate is hydroxylated) [Rhodococcus rhodochrous, Rhodococcus jostii, Mycobacterium tuberculosis]; androsta-1,4-diene-3,17-dione + 2 reduced ferredoxin [iron-sulfur] cluster + 2 H+ + O2 = 9alpha-hydroxyandrosta-1,4-diene-3,17-dione + 2 oxidized ferredoxin [iron-sulfur] cluster + H2O (KSH enzymes employ an electron transport chain that starts with the oxidation of NADH. The electrons are transferred to the flavin cofactor (FAD) of the ferredoxin reductase component KshB and then transported to the plant type iron-sulfur cluster of KshB. The Rieske ironĀsulfur cluster of the KshA oxygenase component subsequently accepts the electrons from KshB. The electrons end up at the nonheme iron situated in the active site of KshA. The mononuclear iron is the site where O2 is bound and activated and the substrate is hydroxylated) [Mycolicibacterium smegmatis, Rhodococcus erythropolis, Rhodococcus jostii]
Natural substrates and products: 1,4-androstadiene-3,17-dione + 2 reduced ferredoxin [iron-sulfur] cluster + 2 H+ + O2 -> 9alpha-hydroxy-1,4-androstadiene-3,17-dione + 2 oxidized ferredoxin [iron-sulfur] cluster + H2O [Mycolicibacterium smegmatis, Rhodococcus rhodochrous, Rhodococcus erythropolis, Rhodococcus jostii, Mycobacterium tuberculosis, Mycolicibacterium smegmatis mc2 155, Rhodococcus erythropolis SQ1, Mycobacterium tuberculosis H37Rv, Rhodococcus rhodochrous DSM 43269]; 4-androstene-3,17-dione + 2 reduced ferredoxin [iron-sulfur] cluster + 2 H+ + O2 -> 9alpha-hydroxy-4-androstene-3,17-dione + 2 oxidized ferredoxin [iron-sulfur] cluster + H2O [Mycolicibacterium smegmatis, Rhodococcus rhodochrous, Rhodococcus erythropolis, Rhodococcus jostii, Mycobacterium tuberculosis, Mycolicibacterium smegmatis mc2 155, Rhodococcus erythropolis SQ1, Mycobacterium tuberculosis H37Rv, Rhodococcus rhodochrous DSM 43269]
Substrates and products: 1,4-androstadiene-3,17-dione + 2 reduced ferredoxin [iron-sulfur] cluster + O2 -> 9alpha-hydroxy-1,4-androstadiene-3,17-dione + 2 oxidized ferredoxin [iron-sulfur] cluster + H2O [Mycobacterium tuberculosis, Mycobacterium tuberculosis H37Rv]; KSH of Mycobacterium tuberculosis can use 3-ketosteroids as substrates and shows high preference for the CoA thioester intermediate of cholesterol side chain degradation compared to the tested C17-ketosteroids [Mycobacterium tuberculosis, Mycobacterium tuberculosis H37Rv]; KSH of Rhodococcus rhodochrous can use 3-ketosteroids as substrates and shows high preference for the CoA thioester intermediate of cholesterol side chain degradation compared to the tested C17-ketosteroids [Rhodococcus rhodochrous, Rhodococcus rhodochrous DSM 43269]
Cofactors: FAD (flavin co-factor of the ferredoxin reductase component KshB) [Mycolicibacterium smegmatis, Rhodococcus rhodochrous, Rhodococcus erythropolis, Rhodococcus jostii, Mycobacterium tuberculosis]; [2Fe-2S]-center (a Rieske iron-sulfur cluster of the KshA oxygenase component and a plant type iron-sulfur cluster of KshB. The oxygenase component, which performs the substrate hydroxylation, is an iron-sulfur protein and contains a non-heme iron situated at the active site. The Rieske iron-sulfur cluster and the non-heme Fe2+ catalytic centre are located relatively far away from each other, but the typical head-to-tail trimer arrangement positions the Rieske Fe2-S2 in close proximity to the non-heme Fe2+ of the neighbouring KshA subunit, enabling transport of electrons between KshA subunits) [Mycolicibacterium smegmatis, Rhodococcus rhodochrous, Rhodococcus erythropolis, Rhodococcus jostii, Mycobacterium tuberculosis]; [2Fe-2S]-center (a Rieske iron-sulfur cluster of the KshA oxygenase component and a plant type iron-sulfur cluster of KshB. The oxygenase component, which performs the substrate hydroxylation, is an ironsulfur protein and contains a non-heme iron situated at the active site. The Rieske iron-sulfur cluster and the non-heme Fe2+ catalytic centre are located relatively far away from each other, but the typical head-to-tail trimer arrangement positions the Rieske Fe2-S2 in close proximity to the non-heme Fe2+ of the neighbouring KshA subunit, enabling transport of electrons between KshA subunits) [Rhodococcus jostii]
Metals and ions: Fe2+ (contains non-heme Fe2+) [Mycobacterium tuberculosis]; Fe2+ (the oxygenase component, which performs the substrate hydroxylation, is an iron-sulfur protein and contains a non-heme iron situated at the active site. The iron is bidentate bound to the carboxyl group of the aspartate leaving two sites available for exogenous ligands. This metal centre is more labile compared to the covalently bound heme-iron. Non-heme iron is a highly catalytic platform able to bind O2 and steroid substrate simultaneously in different orientations) [Mycolicibacterium smegmatis, Rhodococcus rhodochrous, Rhodococcus erythropolis, Rhodococcus jostii, Mycobacterium tuberculosis]
Function: evolution (KSH is classified as a group I RO in this classification system. Group I contains a broad range of mono- and dioxygenases with low amino acid sequence similarity and various protein sizes. The oxygenases are alpha-monomers. KshA contains a Rieske domain, coordinating the Rieske Fe2-S2 cluster, and a catalytic domain with the typical helix-Grip fold, which is part of the StAR (steroidogenic acute regulatory protein) related lipid transfer (START) domain superfamily. The catalytic domain is composed of a beta-sheet flanked by alpha-helices) [Mycolicibacterium smegmatis, Rhodococcus rhodochrous, Rhodococcus erythropolis, Rhodococcus jostii, Mycobacterium tuberculosis]; malfunction (deletion of KSH activity in sterol degrading bacteria results in blockage of steroid ring opening and is used to produce valuable C19-steroids such as 4-androstene-3,17-dione and 1,4-androstadiene-3,17-dione) [Rhodococcus rhodochrous, Rhodococcus erythropolis, Rhodococcus jostii, Mycobacterium tuberculosis]; malfunction (deletion of KSH activity in sterol degrading bacteria results in blockage of steroid ring opening and is used to produce valuable C19-steroids such as 4-androstene-3,17-dione and 1,4-androstadiene-3,17-dione. A kshA disruption mutant of Mycobacterium smegmatis mc2 155 incubated with sitosterol accumulates 4-androstene-3,17-dione and 1,4-androstadiene-3,17-dione) [Mycolicibacterium smegmatis]; structure-function relationship of KSH enzymes and components, overview [Mycolicibacterium smegmatis, Rhodococcus rhodochrous, Rhodococcus erythropolis, Rhodococcus jostii, Mycobacterium tuberculosis]; physiological function (a plant type iron-sulfur cluster of KshB. The 3-ketosteroid 9alpha-hydroxylase activity is a two component Rieske non-heme monooxygenase comprised of the oxygenase KshA and the reductase KshB, and is a key enzyme in bacterial steroid degradation, essential for the pathogenicity of Mycobacterium tuberculosis. KSH initiates opening of the steroid polycyclic ring structure) [Mycolicibacterium smegmatis, Rhodococcus jostii, Mycobacterium tuberculosis]; physiological function (a plant type iron-sulfur cluster of KshB. The 3-ketosteroid 9alpha-hydroxylase activity is a two component Rieske non-heme monooxygenase comprised of the oxygenase KshA and the reductase KshB, and is a key-enzyme in bacterial steroid degradation, essential for the pathogenicity of Mycobacterium tuberculosis. KSH initiates opening of the steroid polycyclic ring structure) [Rhodococcus jostii]; physiological function (the 3-ketosteroid 9alpha-hydroxylase activity is a two component Rieske non-heme monooxygenase comprised of the oxygenase KshA and the reductase KshB, and is a key enzyme in bacterial steroid degradation. KSH initiates opening of the steroid polycyclic ring structure) [Rhodococcus rhodochrous]; physiological function (the 3-ketosteroid 9alpha-hydroxylase activity is a two component Rieske non-heme monooxygenase comprised of the oxygenase KshA and the reductase KshB, and is a key-enzyme in bacterial steroid degradation. KSH initiates opening of the steroid polycyclic ring structure) [Rhodococcus erythropolis]; physiological function (the enzyme is essential for the pathogenicity of Mycobacterium tuberculosis) [Mycobacterium tuberculosis]
Variants: a kshA null mutant is constructed by gene deletion mutagenesis (strain RG32) to fully block opening of the steroids polycyclic ring structure of cholesterol and beta-sitosterol resulting in accumulation of 1,4-androstadiene-3,17-dione and 3-oxo-23,24-bisnorchola-1,4-dien-22-oic acid [Rhodococcus rhodochrous]
Subunits: typical head-to-tail trimer arrangement of KshA enzymes, structure overview [Mycolicibacterium smegmatis, Rhodococcus rhodochrous, Rhodococcus erythropolis, Rhodococcus jostii, Mycobacterium tuberculosis]
Cloning: gene kshA1, Rhodococcus jostii RHA1 encodes four sterol catabolic gene clusters, each of which contains a kshA gene, namely ro04538 (kshA1), ro02490 (kshA2), ro05811 (kshA3) and ro09003 (kshA4) [Rhodococcus jostii]; gene kshA2, Rhodococcus jostii RHA1 encodes four sterol catabolic gene clusters, each of which contains a kshA gene, namely ro04538 (kshA1), ro02490 (kshA2), ro05811 (kshA3) and ro09003 (kshA4) [Rhodococcus jostii]; gene kshA3, Rhodococcus jostii RHA1 encodes four sterol catabolic gene clusters, each of which contains a kshA gene, namely ro04538 (kshA1), ro02490 (kshA2), ro05811 (kshA3) and ro09003 (kshA4) [Rhodococcus jostii]; gene kshA4, Rhodococcus jostii RHA1 encodes four sterol catabolic gene clusters, each of which contains a kshA gene, namely ro04538 (kshA1), ro02490 (kshA2), ro05811 (kshA3) and ro09003 (kshA4) [Rhodococcus jostii]; Rhodococcus rhodochrous DSM43269 expresses 5 KshA homologues [Rhodococcus rhodochrous]
Application: drug development (the enzyme can be a target for inhibition in treatment of tuberculosis) [Mycobacterium tuberculosis]; medicine (KSH inhibitory compounds may find application in combatting tuberculosis) [Mycobacterium tuberculosis]

Enzyme: EC 1.14.15.30: 3-ketosteroid 9alpha-monooxygenase.
Petrusma 2012, Names used: 3-ketosteroid 9alpha-hydroxylase [Rhodococcus rhodochrous]; KSH [Rhodococcus rhodochrous]; KshA (terminal oxygenase component of 3-ketosteroid 9alpha-hydroxylase) [Rhodococcus rhodochrous]; KshA1 (isoform) [Rhodococcus rhodochrous]; KshA5 (isoform) [Rhodococcus rhodochrous]; KshAB [Rhodococcus rhodochrous]; KshB (reductase component of 3-ketosteroid 9alpha-hydroxylase) [Rhodococcus rhodochrous]
Capyk 2009, Protein: kshA (P71875) [Mycobacterium tuberculosis, Mycobacterium tuberculosis H37Rv]
Capyk 2009, Names used: 3-ketosteroid 9alpha-hydroxylase [Mycobacterium tuberculosis]; KshAB [Mycobacterium tuberculosis]
Capyk 2011, Protein: kshA (P71875), hmp (P9WJ93) (kshA (P71875): gene kshA; the enzyme harbors a Rieske oxygenase, encoded by kshA; hmp (P9WJ93): gene kshB; the enzyme harbors a reductase, encoded by kshB) [Mycobacterium tuberculosis, Mycobacterium tuberculosis H37Rv]
Capyk 2011, Names used: 3-ketosteroid 9alpha-hydroxylase [Mycobacterium tuberculosis]; KshAB [Mycobacterium tuberculosis]
Van Der Geize 2002, Protein: kshB (Q8KQH9), kshA (Q8KQI0) (kshB (Q8KQH9): component KshB of 3-ketosteroid 9alpha-hydroxylase; kshA (Q8KQI0): component KshA of 3-ketosteroid 9alpha-hydroxylase) [Rhodococcus erythropolis, Rhodococcus erythropolis SQ1]
Van Der Geize 2002, Names used: 3-ketosteroid 9alpha-hydroxylase [Rhodococcus erythropolis]; KSH [Rhodococcus erythropolis]; KshA (terminal oxygenase component of 3-ketosteroid 9alpha-hydroxylase, kshA encodes both androsta-1,4-diene-3,17-dione and 4-androstene-3,17-dione 9alpha-hydroxylase activity) [Rhodococcus erythropolis]; KshB (the KshB protein can be assigned to the class IA oxygenase ferredoxin reductases and represents the ferredoxin reductase component of 3-ketosteroid 9alpha-hydroxylase) [Rhodococcus erythropolis]
Yao 2014, Protein: kshA (C9E9N6) [Mycolicibacterium neoaurum, Mycolicibacterium neoaurum ATCC 25795, Mycolicibacterium neoaurum NwIB-01]
Yao 2014, Names used: 3-ketosteroid-9alpha-hydroxylase [Mycolicibacterium neoaurum]; KSH [Mycolicibacterium neoaurum]; KshA [Mycolicibacterium neoaurum]; KshA (oxygenase component of 3-ketosteroid-9alpha-hydroxylase) [Mycolicibacterium neoaurum]; MN-kshA [Mycolicibacterium neoaurum]
Petrusma 2014, Protein: kshA (P71875) (kshA (P71875): isoform KshA) [Mycobacterium tuberculosis, Mycobacterium tuberculosis H37Rv]; Q0RXD9, Q0S812 [Rhodococcus jostii]
Petrusma 2014, Names used: 3-ketosteroid 9-alpha-hydroxylase [Mycobacterium tuberculosis]; 3-ketosteroid 9alpha-hydroxylase [Mycolicibacterium smegmatis, Rhodococcus rhodochrous, Rhodococcus erythropolis, Rhodococcus jostii, Mycobacterium tuberculosis]; KSH [Mycolicibacterium smegmatis, Rhodococcus rhodochrous, Rhodococcus erythropolis, Rhodococcus jostii, Mycobacterium tuberculosis]; KshA [Mycobacterium tuberculosis, Rhodococcus jostii]; KshA1 [Rhodococcus jostii]; KshA2 [Rhodococcus jostii]; KshA3 [Rhodococcus jostii]; KshA4 [Rhodococcus jostii]; KshB [Mycobacterium tuberculosis]